Organomercury: biotransformation pathway (enviPath, EAWAG-BBD)

Mercury is a highly toxic heavy metal (ToxFAQs: Mercury). Its toxicity can result from three different forms of it, elemental (Hg0), mercuric ion (Hg2+), or organic mercury compounds. It can be absorbed through respiratory tract, skin, or digestive tract, and give rise to poisoning. Mercury toxicity is related to its affinity to form tight coordinate bonds with sulfhydryl groups diffusely disrupting enzyme systems in multiple organs such as brain, kidney, and lung. While mercury poisoning is still seen in some occupations, recently there has been much concern over the potential health hazards brought about by the contamination of many ecosystems. Different forms of mercury in the environment can be interconverted. Methylmercury may be formed in water and soil and accumulated in fish, which could cause mercury poisoning after ingestion. Phenylmercuric acetate has been used as a pesticide, herbicide, fungicide, disinfectant and a preservative in cosmetics. Methylmercury chloride has been used as a fungicide. Some bacteria are resistant to inorganic mercury salts and organomercurials including the above two compounds because they contain two enzymes for mercury conversion. Organomercurial lyase cleaves the C-Hg bond and releases Hg(II) in addition to the respective organic compound ([http://www.ncbi.nlm.nih.gov/pubmed/3542021|Begley et al., 1986]). Mercuric reductase reduces Hg(II) to Hg0, which is less reactive and toxic, and easily volatilizes from the medium ([http://www.ncbi.nlm.nih.gov/pubmed/2067577|Schiering et al., 1991]). In the reactions shown in the graphical pathway map, thiolates act as ligands to the mercury. This reflects observations that cellular thiols act to coordinate mercury during biological mercury transport and are likely going on and coming off the surface of the enzymes organomercurial lyase and mercuric reductase, respectively.

Transformation steps:
1. Phenylmercury acetate (CC(=O)O[Hg]C1=CC=CC=C1) => Acetate (CC(=O)[O-])
2. Mercury (II) ([Hg+2]) => Mercury ([Hg])
3. Mercury (II) ([Hg+2]) => Methylmercury chloride (C[Hg]Cl)